Type: phenotype
Organism: Homo sapiens

Curated causal relations that act on it:
- C-to-U editosome complex (complex: A1CF, SYNCRIP, HNRNPAB, APOBEC1) up-regulates [this phenotype] (indirect).
  Evidence (PMID 12881431; Homo sapiens): The C to U editing of apolipoprotein B (apoB) mRNA is mediated by a minimal complex composed of an RNA-binding cytidine deaminase (APOBEC1) and a complementing specificity factor (ACF). This editing generates a premature termination codon and a truncated open reading frame. We demonstrate that the APOBEC1-ACF holoenzyme mediates a multifunctional cycle.

Regulated entity: mRNA_modification
Identifier: SIGNOR-PH239